Text mining of the figure suggests these Homo sapiens genes: MAL, MYD88, IRAK4, TRAF6, FADD, IRAK2, IRAK1, TRAF3, ELK1, IRF3, TLR3, TLR2, TLR4, TLR7, TLR8, TLR9, TLR1

Caption: TLR pathway is complicated and has many branches. Stimulation of TLRs propagate the signal through two parallel paths: MyD88-dependent path (green), which leads to production of pro-inflammatory cytokines, and TRIF-dependent path (orange), which gives rise to transcription of antiviral proteins—interferons—and anti-inflammatory cytokine IL-10. MyD88-mediated pathway also has three branches, namely TRAF6- (green), TRAF3- (orange) (downstream of endosomal TLRs), and FADD-dependent (pink) downstream pathways. For space limitation, we showed TLRs on endosomal membrane as monomers, but they also dimerize upon stimulation.
Paper: The Architecture of the TIR Domain Signalosome in the Toll-like Receptor-4 Signaling Pathway. Emine Guven-Maiorov, et al. Sci Rep. 2015;5:13128. PMC4544004, F1
Pathway figure: Architecture of the TIR Domain Signalosome in the Toll-like Receptor-4 Signaling Pathway
